Caption: Energy metabolism shifts from glycolysis to OXPHOS with differentiation, or from OXPHOS to glycolysis with reprogramming to pluripotency. Glycolytic flux is elevated in PSCs (left panel) to provide ATP and intermediate metabolites through the pentose phosphate pathway for nucleotide and lipid biosynthesis. Glycolysis regulating enzymes, such as lactate dehydrogenase and hexokinase, are highly expressed in PSCs, which also consume oxygen through a functional electron transport chain. PSCs rely more on glycolysis for energy because respiration is lower and less coupled to energy production than in differentiated cells. Pyruvate entry into mitochondria is limited by an inactive pyruvate dehydrogenase complex or by high expression of uncoupling protein 2. The mitochondrial membrane potential is partially maintained by hydrolysis of ATP in the complex V ATP synthase. Less reactive oxygen species is present in PSCs from lower respiration and elevated antioxidant enzymes. These features establish a reduced cellular redox environment (blue text) that becomes more oxidative (orange text) with differentiation. The tricarboxylic acid cycle in PSCs provides intermediate metabolites such as citrate and α-ketoglutarate that are siphoned for lipid and amino acid biosynthesis. Key: ETC, electron transport chain; FA, fatty acid; G-6-P: glucose-6-phosphate; GSH; glutathione; GSSG, glutathione disulfide; mtDNA, mitochondrial DNA; NAD: nicotinamide adenine dinucleotide; NADP: nicotinamide adenine dinucleotide phosphate; PPP, pentose phosphate pathway; R-5-P, ribose-5-phosphate; ROS, reactive oxygen species; TCA, tricarboxylic acid cycle. Elevated metabolic pathways are indicated with bold letters and arrows.
Paper: Metabolic Regulation in Pluripotent Stem Cells during Reprogramming and Self-Renewal. Jin Zhang, et al. Cell Stem Cell. ;11(5):589-595. PMC3492890, F1
Pathway figure: Metabolic Regulation in Pluripotent Stem Cells during Reprogramming and Self-Renewal
